Pathway figure: Defects in Galactose Metabolism and Glycoconjugate Biosynthesis in a UDP-Glucose Pyrophosphorylase-Deficient Cell Line Are Reversed by Adding Galactose to the Growth Medium
Paper: Defects in Galactose Metabolism and Glycoconjugate Biosynthesis in a UDP-Glucose Pyrophosphorylase-Deficient Cell Line Are Reversed by Adding Galactose to the Growth Medium. Christelle Durrant, et al. Int J Mol Sci. 2020 Mar;21(6):2028. PMC7139386, F1
Possible Homo sapiens genes, matched automatically to the figure's text: UGDH, GAL, GALE, GALT, GLC1P, GALK1

Caption: The biosynthesis and physiological roles of UDP-glucose (UDP-Glc) and UDP-Gal-UDP-Glc and UDP-Gal are utilized in many biosynthetic pathways: GlcCerS, glucosylceramide synthase; UGDH, UDP-glucose dehydrogenase; GS, glycogen synthase; DPGS, dolichol-P-glucose synthase. UDP-Glc is generated from either UDP-Gal by UDP-galactose 4-epimerase (GALE) or from glucose-1-phosphate (Glc1P) and UTP by UDP-Glc pyrophosphorylase (UGP). The synthesis of UDP-Gal via the Leloir pathway (blue arrows) itself requires UDP-Glc. After transport into the cell, galactose (Gal) is phosphorylated by galactokinase (GALK1) to yield galactose-1-phosphate (Gal1P), which in turn is converted into UDP-Gal by galactose-1-phosphate uridyltransferase (GALT), whose uridyl donor is UDP-Glc. UGP deficiency could potentially provoke increased fluxing of Glc-6-P through the hexosamine biosynthesis pathway to yield increases in cellular UDP-GlcNAc/UDP-GalNAc (UDP-HexNAc). The bold arrows represent single reaction steps whereas normal arrows indicate pathways involving several steps.
